Pathway figure: dmd-3 and mab-3 occupy the central node of the tail tip retraction network
Paper: dmd-3, a doublesex-related gene regulated by tra-1, governs sex-specific morphogenesis in C. elegans. D. Adam Mason, et al. Development. 2008 Aug;135(14):2373-2382. PMC6508088, F6
Candidate Caenorhabditis elegans genes, from OCR of the figure and alias matching: let-7, lin-41, eff-1, dmd-3, tra-1, mab-3, tlp-1, lin-44

Caption: Our results support a model in which multiple upstream regulatory pathways converge on dmd-3 and mab-3 to regulate the temporal (red), sexual (green) and cell-type (yellow) specificity of tail tip morphogenesis. Temporal specificity is imparted by the heterochronic pathway via let-7 and lin-41. Sexual specificity arises by the regulation of dmd-3 by tra-1, likely to be direct. At least two pathways can be thought of as cell-type determinants: the yellow 1 depicts the induction phase of dmd-3 expression in hyp8–11, while the yellow 2 indicates the maintenance and amplification phase. Downstream of dmd-3 and mab-3 lie multiple effectors of morphogenesis including eff-1. The targets that mediate hyp8–11 retraction are unknown, as is the upstream regulatory pathway that initiates dmd-3 expression (1) in the tail tip. Black arrows indicate regulatory events that are likely to be direct. The solid grey arrow indicates indirect regulation. Dashed arrows indicate steps for which the molecular mechanism is unknown. Thin grey arrows indicate that the function of mab-3 in tail tip morphogenesis is secondary to that of dmd-3.
